WASL (Homo sapiens): relations recorded in PhosphoSitePlus

WASL has its phosphorylation controlled by PAK4 [PMID 18669648, 19651622, 20068231, 20071362, 20363803, 21097841 and 10 more].